Genes involved in fatty acid metabolism
QTL controlling fiber quality traits under salt stress in upland cotton (Gossypium hirsutum L.). An-hui Guo, et al. Theor Appl Genet. 2021;134(2):661-685. PMC7843563, F4

Genes involved in fatty acid metabolism. a Genes involved in fatty acid elongation pathway. b Genes involved in fatty acid biosynthetic pathway. c Genes involved in fatty acid degradation pathway
